30S ribosome-binding factor (rbfA, UniProt P0A7G2)

Organism: Escherichia coli K-12

Function
One of at least 4 proteins (Era, RbfA, RimM and RsgA/YjeQ) that assist in the late maturation steps of the functional core of the 30S subunit. Essential for efficient processing of pre-16S rRNA (PubMed:9422595, PubMed:12963368, PubMed:12628255). Probably part of the 30S subunit prior to or during the final step in the processing of 16S free 30S ribosomal subunits. Probably interacts with the 5'-terminal helix region of 16S rRNA (PubMed:7535280). Has affinity for free ribosomal 30S subunits but not for 70S ribosomes (PubMed:7535280, PubMed:12963368). Overexpression suppresses a cold-sensitive C23U 16S rRNA mutation (PubMed:7535280). Overexpression decreases the lag time following cold-shock by about half, leading to faster adaptation and increased protein synthesis (PubMed:8898389). Overexpression also partially suppresses a rimM deletion mutant and partially rescues its 16S rRNA processing deficiency (PubMed:9422595). Its function overlaps that of Era in ribosome biogenesis (PubMed:16825789). A number of RbfA mutants suppress RsgA/YjeQ deletions, in all cases less RbfA is bound to the 30S ribosome (PubMed:21102555). Released from 30S ribosomes by RsgA; stimulates the ribosome-associated GTPase activity of RsgA (PubMed:21102555).

Reactions it takes part in
30S ribosome-binding factor => 30S ribosome-binding factor